# Maralixibat chloride (JAN/USAN/INN)
KEGG drug D10952
Also called: Livmarli (TN)

[Properties]
* Formula: C40H56N3O4S. Cl
* Exact mass: 709.3680
* Mol weight: 710.41

[Efficacy]
* Hepatoprotectants, Bile acid transporter (ASBT/IBAT) inhibitor

[Diseases]
* Alagille syndrome
* Progressive familial intrahepatic cholestasis

[Targets]
* SLC10A2 (ASBT, IBAT)

[Pathways of the targets]
* Bile secretion (hsa04976)

[Classification]
* Anatomical Therapeutic Chemical (ATC) classification > A ALIMENTARY TRACT AND METABOLISM > A05 BILE AND LIVER THERAPY > A05A BILE THERAPY > A05AX Other drugs for bile therapy > A05AX04 Maralixibat chloride
* USP drug classification > Gastrointestinal Agents > Gastrointestinal Agents, Other > Maralixibat
* Therapeutic category of drugs in Japan > 3  Agents affecting metabolism > 39  Other agents affecting metabolism > 391  Liver disease agents > 3919  Others
* Target-based classification of drugs > Transporters > Solute carrier family > SLC10 > SLC10A2 (ASBT, IBAT)
* New drug approvals in the USA [br08319.html] > New molecular entities and new therapeutic biological products
* New drug approvals in Europe [br08329.html] > European public assessment reports (EPAR) authorised medicine
* New drug approvals in Japan [br08318.html] > Drugs with new active ingredients
* New drug approvals in the USA, Europe and Japan [br08328.html] > Approval dates by FDA, EMA and PMDA
* Pharmacogenomic biomarkers [br08341.html] > Somatic variations in targeted cancer therapies

[Comment]
* Treatment of cholestatic liver disease
* Therapeutic category: 3919
* ATC code: A05AX04
* Chemical structure group: DG02832
* Product (DG02832): D10952<JP/US>

[Cross-references]
* CAS: 228113-66-4
* PubChem: 342581804
